Organism: Yersinia pestis bv. Antiqua (strain Angola)

Sub-pathway: glycerone phosphate from L-rhamnose
Step 1 of 3: L-rhamnose isomerase, gene rhaA (YpAngola_A0744), UniProt A9QYS2, EC 5.3.1.14
  L-rhamnopyranose = L-rhamnulose [RHEA:23160]
  Cofactors: Mn(2+)
  Location: Cytoplasm
  Function: Catalyzes the interconversion of L-rhamnose and L-rhamnulose.
  Evidence for the pathway: by sequence model
Step 2 of 3: Rhamnulokinase, gene rhaB (YpAngola_A0743), UniProt A9QYS1, EC 2.7.1.5
  L-rhamnulose + ATP = L-rhamnulose 1-phosphate + ADP + H(+) [RHEA:20117]
  Cofactors: Mg(2+)
  Function: Involved in the catabolism of L-rhamnose (6-deoxy-L-mannose). Catalyzes the transfer of the gamma-phosphate group from ATP to the 1-hydroxyl group of L-rhamnulose to yield L-rhamnulose 1-phosphate.
  Evidence for the pathway: by sequence model
Step 3 of 3: Rhamnulose-1-phosphate aldolase, gene rhaD (YpAngola_A0745), UniProt A9QYS3, EC 4.1.2.19
  L-rhamnulose 1-phosphate = (S)-lactaldehyde + dihydroxyacetone phosphate [RHEA:19689]
  Cofactors: Zn(2+)
  Location: Cytoplasm
  Evidence for the pathway: by sequence model

Pathway: L-rhamnose degradation (carbohydrate degradation) in Yersinia pestis bv. Antiqua (strain Angola).
